AKT(PKB) activation signaling ( Insulin receptor signaling (D. melanogaster) )

Organism: Drosophila melanogaster
Source: INOH (Pathway Commons 12) MI0034164

PMID: 18226095, 17373657

Steps in order:

Step 1. Phosphorylation reaction
Inputs: PIP2
Outputs: PIP3
Compartment: plasma membrane (intrinsic to internal side of plasmamembrane)
Catalyst: dp110 (Pi3K92E) [plasma membrane (extrinsic to internal side of plasma membrane)]
Where:
  PIP2 = 1-phosphatidyl-1D-myo-inositol 4,5-bisphosphate
  PIP3 = 1-phosphatidyl-1D-myo-inositol 3,4,5-trisphosphate
PMID: 17412549, 18226095, 17373657
Leads to: step 3, step 4

Step 2. Phosphorylation reaction
Inputs: PIP2
Outputs: PIP3
Compartment: plasma membrane (intrinsic to internal side of plasmamembrane)
Catalyst: dp110 (Pi3K92E) [plasma membrane (extrinsic to internal side of plasma membrane)]
PMID: 17412549, 18226095, 17373657
Leads to: step 3, step 4

Step 3. Binding
Inputs: PKB (Akt) [cytosol] + PIP3 [plasma membrane (intrinsic to internal side of plasmamembrane)]
Outputs: PIP3:PKB {form 1} [plasma membrane]
Where:
  PIP3:PKB {form 1} = complex of PKB (Akt), PIP3
PMID: 18226095, 17412549, 17373657
Leads to: step 5

Step 4. Binding
Inputs: PDK (Pdk1) [cytosol] + PIP3 [plasma membrane (intrinsic to internal side of plasmamembrane)]
Outputs: PIP3:PDK [plasma membrane]
Where:
  PIP3:PDK = complex of PDK, PIP3
  PDK: family of Homo sapiens PDPK1; Drosophila melanogaster Pdk1
PMID: 18226095, 17412549, 17373657
Leads to: step 5

Step 5. Phosphorylation reaction
Inputs: PKB (Akt)
Outputs: PKB_p (Akt) {phosphorylated}
Compartment: plasma membrane (extrinsic to internal side of plasma membrane)
Catalyst: PDK
PMID: 18682271, 18226095, 17373657

Participating genes (3): Akt, Pdk1, Pi3K92E
Homo sapiens genes: PDPK1